Organisms with evidence: Chlamydomonas reinhardtii, Ochromonas danica, Rhodobacter sphaeroides
Source: MetaCyc

Steps:
1. S-adenosyl-L-methionine + a 1,2-diacyl-sn-glycerol => a diacylglycerolhomoserine + S-methyl-5'-thioadenosine + H+
   enzyme: diacylglycerol 3-amino-3-carboxypropyl transferase [Cereibacter sphaeroides], encoded by BtaA (Q93TQ1); located in membrane
2. 3 S-adenosyl-L-methionine + a diacylglycerolhomoserine => a diacylglyceryl-N,N,N-trimethylhomoserine + 3 S-adenosyl-L-homocysteine + 3 H+ (EC 2.1.1.M42)
   enzyme: diacylglycerolhomoserine N,N,N-trimethyltransferase [Cereibacter sphaeroides], encoded by BtaB (Q93TQ0)

Genes (2): BtaA, BtaB

This is the pathway diacylglyceryl-N,N,N-trimethylhomoserine biosynthesis

Identifier: PWY-6795
Synonyms: diacylglyceryl-N; N; N-trimethylhomoserine biosynthesis; betaine lipid biosynthesis
Pathway class: Fatty Acid and Lipid Biosynthesis
Expected taxonomic range: Eukaryota; Bacteria
References: PMID 4367424, 7077145, 11331765, 16095555

Summary:
Background

Glycerolipids contain a diacylglycerol moiety to attached to a polar head group and is a common polar lipid found in biological membranes [PMID 11331765]. Betaine lipids have a quaternary amine alcohol bound in ether linkage to the diacylglycerol moiety and are a class of glycerolipids [PMID 11331765]. They are non-phosphorous glycerolipid analogs of a phosphatidylcholine [PMID 16095555].

About this Pathway

The betaine lipid diacylglycerol-NNN-trimethylhomoserine (DGTS) and a closely related isoform diacylglycerol-O-2'-hydroxymethyl N,N,N,-trimethyl-β-alanine were discovered in the unicellular alga Ochromonas danica [PMID 4367424]. The biosynthesis of these lipids has been studied in phosphate starved cells of the purple bacterium Rhodobacter sphaeroides [PMID 11331765]. DGTS has also been found in the green alga Chlamydomonas reinhardtii and other lower plants and fungi, and may take the place of phosphatidylcholine in the membranes of these organisms. DGTS is a significant polar acyl lipid of the chloroplast thylakoid membrane and cellular fraction, in Chlamydomonas reinhardtii [PMID 7077145]. While cellular DGTS contains a greater proportion of C-20 and equal amounts of saturated and tetraene fatty acids, the DGTS of the thylakoids is richer in trienes [PMID 7077145].
